Type: protein
Organism: Homo sapiens

Curated causal relations that act on it:
- RRAGC (Ras-related GTP-binding protein C) up-regulates [this protein] by binding; target in mTORC1.
  Evidence (PMID 20006481; Homo sapiens): Active rag and gtr heterodimers are able to bind and activate torc1, through direct interactions with raptor.
- RRAGD (Ras-related GTP-binding protein D) up-regulates [this protein] by binding; target in mTORC1.
  Evidence (PMID 20006481; Homo sapiens): Active rag and gtr heterodimers are able to bind and activate torc1, through direct interactions with raptor
- CILK1 (Serine/threonine-protein kinase ICK) up-regulates [this protein] by phosphorylation at Thr908 (LPSGRPGtTGPAGAQ); target in mTORC1.
  Evidence (PMID 22356909; Homo sapiens): Our findings demonstrate an important role for ick in modulating the activity of mtorc1 through phosphorylation of raptor thr-908 and thus implicate a potential signaling mechanism by which ick regulates cell proliferation and division.
- ERK1/2 (protein family: MAPK3, MAPK1) up-regulates the activity of [this protein] by phosphorylation at Ser863 (LTQSAPAsPTNKGVH); target in mTORC1.
  Evidence (PMID 21071439; Homo sapiens): We found three proline-directed residues within raptor, ser(8), ser(696), and ser(863), which are directly phosphorylated by erk1/2. Expression of phosphorylation-deficient alleles of raptor revealed that phosphorylation of these sites by erk1/2 normally promotes mtorc1 activity and signaling to downstream substrates, such as 4e-bp1.
- Gbeta (protein family: GNB5, GNB3, GNB1, GNB2, GNB4) up-regulates the activity of [this protein] by phosphorylation; target in mTORC1.
  Evidence (PMID 21071439; Homo sapiens, HEK-293 cell; inferred from 70% family members): We found three proline-directed residues within raptor, ser(8), ser(696), and ser(863), which are directly phosphorylated by erk1/2. Expression of phosphorylation-deficient alleles of raptor revealed that phosphorylation of these sites by erk1/2 normally promotes mtorc1 activity and signaling to downstream substrates, such as 4e-bp1.
- MAPK1 (Mitogen-activated protein kinase 1) up-regulates the activity of [this protein] by phosphorylation at Ser863 (LTQSAPAsPTNKGVH); target in mTORC1.
  Evidence (PMID 21071439; Homo sapiens): We found three proline-directed residues within raptor, ser(8), ser(696), and ser(863), which are directly phosphorylated by erk1/2. Expression of phosphorylation-deficient alleles of raptor revealed that phosphorylation of these sites by erk1/2 normally promotes mtorc1 activity and signaling to downstream substrates, such as 4e-bp1.
- MAPK3 (Mitogen-activated protein kinase 3) up-regulates the activity of [this protein] by phosphorylation at Ser863 (LTQSAPAsPTNKGVH), Ser8 (MESEMLQsPLLGLGE), Ser696 (EKNYALPsPATTEGG); target in mTORC1.
  Evidence (PMID 21071439; Homo sapiens): We found three proline-directed residues within raptor, ser(8), ser(696), and ser(863), which are directly phosphorylated by erk1/2. Expression of phosphorylation-deficient alleles of raptor revealed that phosphorylation of these sites by erk1/2 normally promotes mtorc1 activity and signaling to downstream substrates, such as 4e-bp1.
- MTOR (Serine/threonine-protein kinase mTOR) up-regulates the activity of [this protein] by phosphorylation at Ser859 (DTSSLTQsAPASPTN), Ser863 (LTQSAPAsPTNKGVH), Ser855 (QRVLDTSsLTQSAPA); acting in mTORC1; target in mTORC1.
  Evidence (PMID 19346248; Homo sapiens, HEK-293 cell): The phosphorylation of raptor is stimulated by insulin and inhibited by rapamycin. Importantly, the site-directed mutation of raptor at one phosphorylation site, Ser(863), reduced mTORC1 activity both in vitro and in vivo.
  Evidence (PMID 19864431; Homo sapiens, HEK-293 cell): Our data that insulin-stimulated raptor ser863 phosphorylation requires kinase-active mtorc1 and displays rapamycin sensitivity in intact cells, together with the data of wang et al. (67) that mtor phosphorylates raptor ser863 in vitro, strongly suggest that mtor itself mediates raptor ser863 phosphorylation. / strikingly, raptor ser863 phosphorylation is absolutely required for raptor ser859 and ser855 phosphorylation. These data suggest that mtorc1 activation leads to raptor multisite phosphorylation and that raptor ser863 phosphorylation functions as a master biochemical switch that modulates hierarchical raptor phosphorylation
  Evidence (PMID 19864431; Homo sapiens, HEK-293 cell): Strikingly, raptor Ser(863) phosphorylation is absolutely required for raptor Ser(859) and Ser(855) phosphorylation. These data suggest that mTORC1 activation leads to raptor multisite phosphorylation and that raptor Ser(863) phosphorylation functions as a master biochemical switch that modulates hierarchical raptor phosphorylation (e.g. on Ser(859) and Ser(855))
- PLK1 (Serine/threonine-protein kinase PLK1) up-regulates the activity of [this protein] by phosphorylation.
  Evidence (PMID 28102733; Homo sapiens): Of note, MYC-PLK1 (WT) overexpression strongly enhanced MTOR and [this protein] signals in PLK1 IPs, whereas the LAMP2 signal was strongly decreased (XREF_FIG). Thus, we conclude that PLK1 can directly phosphorylate [this protein] in vitro.
- RPS6K (protein family: RPS6KA5, RPS6KA4, RPS6KA3, RPS6KA2, RPS6KA1) up-regulates [this protein] by phosphorylation at Ser722 (PRLRSVSsYGNIRAV), Ser719 (PCTPRLRsVSSYGNI), Ser721 (TPRLRSVsSYGNIRA); target in mTORC1.
  Evidence (PMID 18722121; Homo sapiens): Ser719, ser721, and ser722 are the predominant rsk-dependent phosphorylation sites in raptor raptor phosphorylation regulates mtorc1 activity
- RPS6KA1 (Ribosomal protein S6 kinase alpha-1) up-regulates [this protein] by phosphorylation at Ser721 (TPRLRSVsSYGNIRA), Ser722 (PRLRSVSsYGNIRAV), Ser719 (PCTPRLRsVSSYGNI); target in mTORC1.
  Evidence (PMID 18722121; Homo sapiens): Ser719, ser721, and ser722 are the predominant rsk-dependent phosphorylation sites in raptor raptor phosphorylation regulates mtorc1 activity
- AMPK (complex: PRKAB2, PRKAG1, PRKAA2, PRKAA1, PRKAG3, PRKAG2, PRKAB1) down-regulates [this protein] by phosphorylation at Ser792 (LTQSAPAsPTNKGVH), Ser722 (PRLRSVSsYGNIRAV); acting in AMPK; target in mTORC1.
  Evidence (PMID 18439900; Mus musculus): These results suggest that AMPK activation can induce phosphorylation of both serine 722 and serine 792. Raptor phosphorylation is required for inhibition of mTORC1 by AMPK
- DAPK2 (Death-associated protein kinase 2) down-regulates the activity of [this protein] by phosphorylation at Ser721 (TPRLRSVsSYGNIRA).
  Evidence (PMID 25361081; Homo sapiens): DAPK2 phosphorylates raptor in vitro on Ser721.
- NLK (Serine/threonine-protein kinase NLK) down-regulates the activity of [this protein] by phosphorylation at Ser863 (LTQSAPAsPTNKGVH).
  Evidence (PMID 26588989; Homo sapiens, HEK-293 cell; done): NLK inhibits mTORC1 lysosomal localization and thereby suppresses mTORC1 activation. Mechanistically, NLK phosphorylates Raptor on S863 to disrupt its interaction with the Rag GTPase, which is important for mTORC1 lysosomal recruitment.
- PRKAA1 (5'-AMP-activated protein kinase catalytic subunit alpha-1) down-regulates the activity of [this protein] by phosphorylation at Ser792 (DKMRRASsYSSLNSL); acting in AMPK; target in mTORC1.
  Evidence (PMID 18439900; Mus musculus, MEF cell): The phosphorylation of raptor by ampk is required for the inhibition of mtorc1 and cell-cycle arrest induced by energy stress.
  Evidence (PMID 21460634; Homo sapiens): Ampk in turn inactivates mtorc1 directly by phosphorylating raptor and indirectly by phosphorylating tsc2.
- PRKAA2 (5'-AMP-activated protein kinase catalytic subunit alpha-2) down-regulates [this protein] by phosphorylation at Ser722 (PRLRSVSsYGNIRAV); target in mTORC1.
  Evidence (PMID 18439900; Mus musculus): These results suggest that AMPK activation can induce phosphorylation of both serine 722 and serine 792. Raptor phosphorylation is required for inhibition of mTORC1 by AMPK
- PRKAA2 (5'-AMP-activated protein kinase catalytic subunit alpha-2) down-regulates the activity of [this protein] by phosphorylation at Ser792 (LTQSAPAsPTNKGVH); acting in AMPK; target in mTORC1.
  Evidence (PMID 18439900; Mus musculus): These results suggest that AMPK activation can induce phosphorylation of both serine 722 and serine 792. Raptor phosphorylation is required for inhibition of mTORC1 by AMPK
- PRKAB1 (5'-AMP-activated protein kinase subunit beta-1) down-regulates [this protein] by phosphorylation; acting in AMPK; target in mTORC1.
  Evidence (PMID 21460634; Homo sapiens): Ampk in turn inactivates mtorc1 directly by phosphorylating raptor and indirectly by phosphorylating tsc2.
- ULK1 (Serine/threonine-protein kinase ULK1) down-regulates the activity of [this protein] by phosphorylation at Ser792 (DKMRRASsYSSLNSL).
  Evidence (PMID 25761126; Homo sapiens): ULK1 phosphorylates [this protein] at S792, S855, and S859. When active, ULK1 inhibits MTOR complex 1 through phosphorylation of [this protein], which has the effect of limiting [this protein]-mediated recruitment of MTOR substrates to MTOR complex 1 [ ].
- CDK1 (Cyclin-dependent kinase 1) acts, with unknown effect, on [this protein] by phosphorylation at Ser696 (EKNYALPsPATTEGG), Thr706 (TTEGGSLtPVRDSPC).
  Evidence (PMID 20169205; Homo sapiens): Cdc2 is the raptor ser696, thr706 kinase
- MAPK1 (Mitogen-activated protein kinase 1) acts, with unknown effect, on [this protein] by phosphorylation at Ser863 (LTQSAPAsPTNKGVH), Ser696 (EKNYALPsPATTEGG), Ser8 (MESEMLQsPLLGLGE); target in mTORC1.
  Evidence (PMID 21071439; Homo sapiens): We found three proline-directed residues within raptor, ser(8), ser(696), and ser(863), which are directly phosphorylated by erk1/2. Expression of phosphorylation-deficient alleles of raptor revealed that phosphorylation of these sites by erk1/2 normally promotes mtorc1 activity and signaling to downstream substrates, such as 4e-bp1.
- MAPK11 (Mitogen-activated protein kinase 11) acts, with unknown effect, on [this protein] by phosphorylation at Ser863 (LTQSAPAsPTNKGVH), Ser771 (SASSTLGsPENEEHI); target in mTORC1.
  Evidence (PMID 21757713; Homo sapiens): Arsenite treatment of cells activates p38_ and induces interaction between p38_ and raptor, a regulatory component of mtorc1, resulting in phosphorylation of raptor on ser(863) and ser(771). The phosphorylation of raptor on these sites enhances mtorc1 activity, and contributes largely to arsenite-induced mtorc1 activation.

Regulated entity: RPTOR
Identifier: Q8N122
Protein name: Regulatory-associated protein of mTOR